Curated model of A. baumannii AB5075 (BioModels MODEL2406250009): Butirosin and neomycin biosynthesis
Organism: Acinetobacter baumannii AB5075
3 reactions and 4 genes.
The model assigns no subsystems; reactions are grouped by the KEGG pathway of their KEGG reaction, so a group may be only a fragment of its pathway.

1. FMN reductase, EC 1.5.1.42, 1.5.1.-, 1.5.1.36, 1.5.1.39, 1.5.1.41
   FMN + H+ + Nicotinamide adenine dinucleotide - reduced -> Reduced FMN + Nicotinamide adenine dinucleotide  (cytosol)
   Genes: ABUW_3843 or ABUW_0179 or ABUW_2835 or ABUW_3865

2. FMN reductase, EC 1.5.1.39, 1.5.1.-, 1.5.1.38
   FMN + H+ + Nicotinamide adenine dinucleotide phosphate - reduced -> Reduced FMN + Nicotinamide adenine dinucleotide phosphate  (cytosol)
   Genes: ABUW_3843 or ABUW_0179 or ABUW_3865

3. Hexokinase (D-glucose:ATP), EC 2.7.1.2, 2.7.1.1
   ATP + D-Glucose -> ADP + D-Glucose 6-phosphate + H+  (cytosol)